Text mining of the figure suggests these Homo sapiens genes: GFPT1, PRKAG2, PRKAA1, PRKAA2, PRKAB1, PRKAB2, PRKAG1, PRKAG3, OGT

Caption: Hexosamine biosynthetic pathway. A fraction (3–5%) of glucose incoming the cell is shunted through the hexosamine biosynthesis pathway. In this pathway, fructose-6-phosphate is converted to glucosamine-6-phosphate by the glutamine/fructose-6-phosphate amidotransferase (GFAT), the gate-keeper enzyme of the route. The main product of the pathway is UDP-GlcNAc, which is the substrate for O-GlcNAc transferase.
Paper: Signaling Pathways Involved in Nutrient Sensing Control in Cancer Stem Cells: An Overview. Martha Robles-Flores, et al. Front Endocrinol (Lausanne). 2021;12:627745. PMC8020906, F1
Pathway figure: Hexosamine biosynthetic pathway
